Ligand: AT-9283
Type: synthetic organic

Targets:
aurora kinase A [AURKA] (inhibitor, inhibition; pIC50 8.5; human; PMID 19143567)
aurora kinase B [AURKB] (inhibitor, inhibition; pIC50 8.5; human; PMID 19143567)
Janus kinase 2 [JAK2] (inhibitor, inhibition; pIC50 8.9; human; PMID 19143567)
Janus kinase 3 [JAK3] (inhibitor, inhibition; pIC50 9.0; human; PMID 19143567)
ribosomal protein S6 kinase A6 [RPS6KA6] (inhibitor, inhibition; pIC50 7.5-8.0; human; PMID 19143567)
serine/threonine kinase 17a [STK17A] (inhibitor, inhibition; pIC50 8.0; human; PMID 19143567)